multiple organisms: enzymatic reactions outside pathways, EC 4.2 (part 1 of 2)

Source: MetaCyc

Reactions (part 1 of 2):
- a 4-deoxy-α-L-erythro-hex-4-enopyranuronoside => 4-deoxy-L-erythro-hex-4-enopyranuronate (EC 4.2.2.26; RXN-13034)
   enzyme: oligoalginate lyase [Sphingomonas sp. A1], encoded by oal (Q9KWT4); located in cytosol
- an unsaturated pectate trisaccharide => 4-deoxy-L-threo-hex-4-enopyranuronate + 4-(4-deoxy-α-D-galact-4-enuronosyl)-D-galacturonate (EC 4.2.2.9; RXN-11461)
   enzyme: exotrigalacturonate lyase [Dickeya dadantii], encoded by pelW (Dda3937_03361); activated by Co2+, Mn2+, Ni2+; inhibited by EDTA; located in cytosol
- H2O + cyclohexyl-isocyanide => N-cyclohexylformamide (EC 4.2.1.103; 4.2.1.103-RXN)
   enzyme: N-cyclohexylformamide hydratase [Pseudomonas putida], encoded by inhA (Q8G9F9); inhibited by p-chloromercuribenzoate, Co2+, potassium cyanide, N-ethylmaleimide, Ag+, diethyldithiocarbamate, Hg2+, iodoacetate, hydrogen peroxide, ammonium persulfate, Cd2+, phenylmethanesulfonyl fluoride, Ni2+, Cu2+, diisopropyl fluorophosphate
- (2E,6E)-farnesyl diphosphate => (Z) γ-bisabolene + diphosphate (EC 4.2.3.40; RXN-10005)
   enzyme: (Z)-γ-bisabolene synthase [Arabidopsis thaliana], encoded by AtTPS12 (At4g13280), AtTPS13 (At4g13300)
- (2E,6E)-farnesyl diphosphate => (+)-δ-amorphene + diphosphate (EC 4.2.3.-; RXN-8594)
   enzyme: (+)-δ-amorphene synthase [Abies grandis], encoded by f-δsel1 (O64404), f-γhum (O64405)
- (2E,6E)-farnesyl diphosphate => β-longipinene + diphosphate (EC 4.2.3.-; RXN-8559)
   enzyme: β-longipinene synthase [Abies grandis], encoded by f-γhum (O64405)
   enzyme: β-longipinene synthase [Picea abies], encoded by TPS-Lon (Q675L0)
- 4-(4-deoxy-α-D-galact-4-enuronosyl)-D-galacturonate => 2 5-dehydro-4-deoxy-D-glucuronate (EC 4.2.2.6; OLIGOGALACTURONIDE-LYASE-RXN)
   enzyme: 4-(4-deoxy-α-D-galact-4-enuronosyl)-D-galacturonate lyase [Dickeya dadantii], encoded by ogl (Dda3937_03686); located in cytosol
- (2E,6E)-farnesyl diphosphate => sibirene + diphosphate (EC 4.2.3.-; RXN-8542)
   enzyme: sibirene synthase [Abies grandis], encoded by f-δsel1 (O64404), f-γhum (O64405)
- (+)-copalyl diphosphate + H2O => ent-16-a-hydroxy-kaurene + diphosphate (EC 4.2.3.45; RXN-10775)
   enzyme: phyllocladan-16α-ol synthase [Diaporthe amygdali], encoded by PaDC1 (B2DBF0)
- L-tartrate => oxaloacetate + H2O (EC 4.2.1.32; LTARTDEHYDRA-RXN)
   enzyme: L(+)-tartrate dehydratase [Escherichia coli], encoded by ttdA (b3061) + ttdB (b3062); located in cytosol
- (2E,6E)-farnesyl diphosphate => α-copaene + diphosphate (EC 4.2.3.133; RXN-8416)
   enzyme: α-copaene synthase [Abies grandis], encoded by f-γhum (O64405), f-δsel1 (O64404)
   enzyme: α-copaene synthase [Arabidopsis thaliana], encoded by AT5G23960 (At5g23960); located in cytosol
- geranyl diphosphate => (+)-2-carene + diphosphate (EC 4.2.3.-; RXN-5122)
   enzyme: 2-carene synthase [Arabidopsis thaliana], encoded by TPS10 (At2g24210)
- a glucuronan + H2O <=> 4-deoxy-α-L-threo-hex-4-enopyranoside + a glucuronan (EC 4.2.2.14; 4.2.2.14-RXN)
   enzyme: glucuronan lyase [Sinorhizobium meliloti], encoded by glyA (Q7X5M3)
- a 3-vinyl chlorophyllide d + H2O => a 3-(1-hydroxyethyl) chlorophyllide d (EC 4.2.1.169; RXN-17450)
   enzyme: 3-vinyl-bacteriochlorophyllide d  31-hydratase [Chlorobaculum limnaeum], encoded by bchV (N0DLZ6)
   enzyme: 3-vinyl-bacteriochlorophyllide d 3^1-hydratase [Chlorobium tepidum], encoded by bchV (CT1776)
   enzyme: 3-vinylbacteriochlorophyllide d  31-hydratase [Chlorobium phaeovibrioides DSM 265], encoded by bchV (A4SD33)
- (2E,6E)-farnesyl diphosphate => α-guaiene + diphosphate (EC 4.2.3.87; RXN-8556)
   enzyme: α-guaiene synthase [Abies grandis], encoded by f-δsel1 (O64404)
- all-trans-geranylfarnesol + H2O => 17(E)-cheilanthenediol (EC 4.2.1.-; RXN-15758)
   enzyme: 17(E)-cheilanthenediol synthase [Alicyclobacillus acidocaldarius], encoded by shc (Aaci_2443)
- a long-chain (3S)-3-hydroxyacyl-CoA <=> a long-chain trans-2,3-dehydroacyl-CoA + H2O (EC 4.2.1.17; LONG-CHAIN-ENOYL-COA-HYDRATASE-RXN)
   enzyme: 3-hydroxyacyl-CoA dehydrogenase [Homo sapiens], encoded by HADHA (P40939); located in mitochondrion
   enzyme: long-chain-enoyl-CoA hydratase [Arabidopsis thaliana], encoded by AT3G06860 (At3g06860)
- (2E,6E)-farnesyl diphosphate => β-sesquiphellandrene + diphosphate (EC 4.2.3.123; RXN-8430)
   enzyme: β-sesquiphellandrene synthase [Arabidopsis thaliana], encoded by AT5G44630 (At5g44630); located in cytosol
   enzyme: β-sesquiphellandrene synthase [Zea mays], encoded by TPS10 (Q2NM15)
- (13S)-HPODE => (ω5Z)-etheroleate + H2O (EC 4.2.1.M20; RXN-19664)
   enzyme: (ω5Z)-etheroleate synthase [Ranunculus acris], encoded by CYP74Q1 (A0A0D4L589)
- a homogalacturonan => a homogalacturonan + 4-(4-deoxy-α-D-galact-4-enuronosyl)-D-galacturonate (EC 4.2.2.9; 4.2.2.9-RXN)
   enzyme: pectate disaccharide-lyase [Dickeya dadantii], encoded by pelW (Dda3937_03361); located in cytosol
- 7α,12α-dihydroxy-3-oxochol-4-en-24-oyl-CoA => 12α-hydroxy-3-oxochol-4,6-dien-24-oyl-CoA + H2O (EC 4.2.1.106; BA7DEHYDRA-RXN)
   enzyme: 7α,12α-dihydroxy-3-oxochol-4-en-24-oyl-CoA dehydratase [Clostridium scindens], encoded by baiE (P19412)
- a (3R,5Z)-3-hydroxy-tetradec-5-enoyl-[acp] <=> a 3-cis-5-cis-tetradeca-3,5-dienoyl-[acp] + H2O (EC 4.2.1.-; RXN-16617)
   enzyme: 3-hydroxy-cis-Δ5-tetradecenoyl-[acp] dehydratase [Aerococcus viridans], encoded by fabQ (D4YGY2)
- (S)-3-hydroxy-(9Z)-hexadecenoyl-CoA <=> (2E,9Z)-hexadecenoyl-CoA + H2O (EC 4.2.1.17; RXN-17789)
   enzyme: enoyl-CoA hydratase [Escherichia coli], encoded by fadB (b3846); inhibited by tris-hydrochloride, iodoacetamide
   enzyme: enoyl-CoA hydratase [Escherichia coli], encoded by fadJ (b2341); located in cytosol
- rhodopin + H2O => 1,1'-dihydroxy-1,1',2,2'-tetrahydrolycopene (EC 4.2.1.131; RXN-12722)
   enzyme: 1-hydroxylycopene hydratase [Rubrivivax gelatinosus], encoded by crtC (P95619)
- all-trans-geranylfarnesol + H2O => scalarane-17α-19-diol (EC 4.2.1.-; RXN-15755)
   enzyme: scalarane-17α-19-diol synthase [Alicyclobacillus acidocaldarius], encoded by shc (Aaci_2443)
- n-butyronitrile + H2O => butyramide (EC 4.2.1.84; RXN-14726)
   enzyme: n-butyronitrile hydratase [Pseudomonas chlororaphis], encoded by nthB (P27763) + nthA (P27764)
- geranylgeranyl diphosphate + H2O => aphidicolan-16β-ol + diphosphate (EC 4.2.3.42; RXN-10631)
   enzyme: aphidicolan-16β-ol synthase [Phoma betae], encoded by ACS (Q96WT2)
- 2-dehydro-D-glucopyranose <=> cortalcerone + H2O (EC 4.2.1.110; RXN-16610)
   enzyme: 2-dehydro-D-glucose dehydratase [Phanerochaete chrysosporium], encoded by AUDH1 (P84193)
- (2E,6E)-farnesyl diphosphate => a δ-selinene + diphosphate (EC 4.2.3.76; RXN-13413)
   enzyme: δ-selinene synthase, gene not recorded (protein selina-4,11-diene / intermedeol synthase)
   enzyme: (+)-delta-selinene synthase [Vitis vinifera], encoded by PNSeInt
- (2E,6E)-farnesyl diphosphate => β-ylangene + diphosphate (EC 4.2.3.-; RXN-8602)
   enzyme: β-ylangene synthase [Abies grandis], encoded by f-γhum (O64405)
- glycerone phosphate => methylglyoxal + phosphate (EC 4.2.3.3; METHGLYSYN-RXN)
   enzyme: methylglyoxal synthase [Escherichia coli], encoded by mgsA (b0963); activated by glycerone phosphate; inhibited by phosphate (allosteric), phosphoenolpyruvate, 3-phospho-D-glycerate, arsenate, 2-phosphoglycolate (competitive), phosphoglycolohydroxamate (competitive), diphosphate (competitive); located in cytosol
- (2E,6E)-farnesyl diphosphate => valerena-4,7(11)-diene + diphosphate (EC 4.2.3.139; RXN-13769)
   enzyme: valerena-4,7(11)-diene synthase [Valeriana officinalis], encoded by TPS2 (J9R5V4)
- a 3-hydroxymeromycolyl-[acp] with a chain length larger than 46 => a trans-Δ2-meromycolyl-[acp] with a chain length larger than 46 + H2O (EC 4.2.1.M2; RXN-18470)
   enzyme: 3R-hydroxymeromycolyl-[acyl-carrier protein] dehydratase [Mycobacterium tuberculosis], encoded by hadB (P96927) + hadC (Rv0637)
- (2E,6E)-farnesyl diphosphate => (+)-β-chamigrene + diphosphate (EC 4.2.3.78; RXN-8424)
   enzyme: (+)-β-chamigrene synthase [Arabidopsis thaliana], encoded by AT5G44630 (At5g44630); located in cytosol
- geranyl diphosphate => (+)-α-thujene + diphosphate (EC 4.2.3.-; RXN-5105)
   enzyme: α-thujene synthase, gene not recorded (protein 1,8-cineole synthase)
   enzyme: enzyme [Arabidopsis thaliana], encoded by TPS-Cin
- a 2-[(ω-methylsulfanyl)alkyl]malate <=> a 3-[(ω-methylsulfanyl)alkyl]malate (EC 4.2.1.170; RXN-18196)
   enzyme: 2-(n'-methylthio)alkylmalate isomerase [Arabidopsis thaliana], encoded by IPMI2 (At2g43100) + IPMI1 (At4g13430)
- 2-[(2'-methylsulfanyl)ethyl]malate => 3-[(2'-methylsulfanyl)ethyl]malate (EC 4.2.1.170; RXN-2203)
   enzyme: 2-(2'-methylthio)ethylmalate isomerase [Arabidopsis thaliana], encoded by IPMI2 (At2g43100) + IPMI1 (At4g13430)
- (2E,6E)-farnesyl diphosphate + H2O => (+)-epicubenol + diphosphate (EC 4.2.3.64; RXN-11904)
   enzyme: (+)-epicubenol synthase, gene not recorded
- 2-[(7'-methylsulfanyl)heptyl]malate => 3-[(7'-methylsulfanyl)heptyl]malate (EC 4.2.1.170; RXNQT-4176)
   enzyme: 2-(7'-methylthio)heptylmalate isomerase [Arabidopsis thaliana], encoded by IPMI2 (At2g43100) + IPMI1 (At4g13430)
- bisanhydrobacterioruberin + 2 H2O => bacterioruberin (EC 4.2.1.161; RXN-16711)
   enzyme: bisanhydrobacterioruberin hydratase [Haloarcula japonica], encoded by cruF (C444_12927)
- 2-[(6'-methylsulfanyl)hexyl]malate => 3-[(6'-methylsulfanyl)hexyl]malate (EC 4.2.1.170; RXNQT-4173)
   enzyme: 2-(6'-methylthio)hexylmalate isomerase [Arabidopsis thaliana], encoded by IPMI2 (At2g43100) + IPMI1 (At4g13430)
- (3S)-2,3-epoxy-2,3-dihydrosqualene + H2O => lupan-3β,20-diol (EC 4.2.1.128; RXN-12338)
   enzyme: lupan-3β,20-diol synthase, gene not recorded (protein lupeol/lupan-3β,20-diol synthase)
   enzyme: lupan-3beta,20-diol synthase [Arabidopsis thaliana], encoded by LUP1
- cyanate + hydrogencarbonate + 3 H+ => 2 CO2 + ammonium (EC 4.2.1.104; RXN-12893)
   enzyme: cyanate hydratase [Ustilago maydis], encoded by cyn1 (UMAG_11378)
   enzyme: Cyanate hydratase [Arabidopsis thaliana], encoded by CYN (At3g23490)
   enzyme: Cyanate hydratase [Escherichia coli], encoded by cynS (b0340); located in cytosol
- 2-[(5'-methylsulfanyl)pentyl]malate => 3-[(5'-methylsulfanyl)pentyl]malate (EC 4.2.1.170; RXNQT-4170)
   enzyme: 2-(5'-methylthio)pentylmalate isomerase [Arabidopsis thaliana], encoded by IPMI2 (At2g43100) + IPMI1 (At4g13430)
- 7α-hydroxy-3-oxochol-4-en-24-oyl-CoA => 3-oxochol-4,6-dien-24-oyl-CoA + H2O (EC 4.2.1.106; RXN-17401)
   enzyme: 7α-hydroxy-3-oxochol-4-en-24-oyl-CoA dehydratase [Clostridium scindens], encoded by baiE (P19412)
- (2R,3S)-3-isopropylmalate <=> (2S)-2-isopropylmalate (EC 4.2.1.33; RXN-13163)
   enzyme: (2S)-2-isopropylmalate hydro-lyase (2-isopropylmaleate-forming) [Escherichia coli], encoded by leuC (b0072) + leuD (b0071); cofactors: a [4Fe-4S] iron-sulfur cluster; inhibited by Cu+; located in cytosol
   enzyme: AT2G43090.1 [Arabidopsis thaliana], encoded by IIL1 (At2g43090) + IPMI1 (At4g13430)
   enzyme: 3-isopropylmalate dehydratase small subunit [Leptospira interrogans], encoded by leuD (LA_2096)
   enzyme: 3-isopropylmalate dehydratase large subunit [Leptospira interrogans], encoded by leuC (LA_2095)
   enzyme: Isopropylmalate/citramalate isomerase small subunit [Methanocaldococcus jannaschii], encoded by leuD (MJ1277)
   enzyme: Isopropylmalate/citramalate isomerase large subunit [Methanocaldococcus jannaschii], encoded by leuC (MJ0499)
- 1,5-anhydro-D-fructose <=> microthecin + H2O (EC 4.2.1.110; RXN-14306)
   enzyme: 1,5-anhydro-D-fructose dehydratase/isomerase [Phanerochaete chrysosporium], encoded by AUDH1 (P84193)
- 2-[(4'-methylsulfanyl)butyl]malate => 3-[(4'-methylsulfanyl)butyl]malate (EC 4.2.1.170; RXNQT-4167)
   enzyme: 2-(4'-methylthio)butylmalate isomerase [Arabidopsis thaliana], encoded by IPMI2 (At2g43100) + IPMI1 (At4g13430)
- geranyl diphosphate => (+)-α-pinene + diphosphate (EC 4.2.3.121; RXN-8563)
   enzyme: (+)-α-pinene synthase [Picea abies], encoded by TPS-Pin (Q675L3)
- (2R)-homocitrate => (1R,2S)-homoisocitrate (EC 4.2.1.114; RXN-13722)
   enzyme: methanogen homoaconitase [Saccharomyces cerevisiae], encoded by LYS4
   enzyme: Methanogen homoaconitase small subunit [Methanocaldococcus jannaschii], encoded by hacB (MJ1271)
   enzyme: Methanogen homoaconitase large subunit [Methanocaldococcus jannaschii], encoded by hacA (MJ1003)
   enzyme: Homoaconitase small subunit [Thermus thermophilus], encoded by lysU (TT_C1546)
   enzyme: Homoaconitase large subunit [Thermus thermophilus], encoded by lysT (TT_C1547)
- citrate <=> D-threo-isocitrate (EC 4.2.1.3; RXN-14047)
   enzyme: aconitase [Helicobacter pylori], encoded by acnB (HP_0779)
   enzyme: Aconitate hydratase A [Escherichia coli], encoded by acnA (b1276); located in cytosol
   enzyme: Aconitate hydratase B [Escherichia coli], encoded by acnB (b0118); located in cytosol
   enzyme: Aconitate hydratase, mitochondrial [Saccharomyces cerevisiae], encoded by ACO1 (YLR304C)
   enzyme: Cytoplasmic aconitate hydratase [Homo sapiens], encoded by ACO1 (P21399); located in cytosol
   enzyme: Aconitate hydratase, mitochondrial [Homo sapiens], encoded by ACO2 (Q99798); located in mitochondrial lumen
   enzyme: Aconitate hydratase 1 [Arabidopsis thaliana], encoded by ACO1 (At4g35830)
   enzyme: Aconitate hydratase A [Mycobacterium tuberculosis], encoded by acn (Rv1475c)
- geranyl diphosphate => α-terpinene + diphosphate (EC 4.2.3.115; RXN-8546)
   enzyme: α-terpinene synthase [Abies grandis], encoded by f-δsel1 (O64404)
   enzyme: α-terpinene synthase [Picea abies], encoded by TPS-Car (Q84SM8)
- 2-[(3'-methylsulfanyl)propyl]malate => 3-[(3'-methylsulfanyl)propyl]malate (EC 4.2.1.170; RXNQT-4164)
   enzyme: 2-(3'-methylthio)propylmalate isomerase [Arabidopsis thaliana], encoded by IPMI2 (At2g43100) + IPMI1 (At4g13430)
- (1S,2R)-1-C-(indol-3-yl)glycerol 3-phosphate + L-serine => L-tryptophan + H2O + D-glyceraldehyde 3-phosphate (EC 4.2.1.20; TRYPSYN-RXN)
   enzyme: tryptophan synthase [Escherichia coli], encoded by trpA (b1260) + trpB (b1261); cofactors: pyridoxal 5'-phosphate; located in cytosol
   enzyme: tryptophan synthase [Thermococcus kodakarensis], encoded by trpA (TK0258) + trpB (TK0257)
   enzyme: tryptophan synthase [Thermotoga maritima], encoded by trpA (TM_0137) + trpB1 (TM_0138); located in cytosol
- (3S,4R)-7,2'-dihydroxy-4'-methoxyisoflavanol => (+)-medicarpin + H2O (EC 4.2.1.139; RXN-18736)
   enzyme: (+)-medicarpin synthase, gene not recorded (protein pterocarpan synthase)
   enzyme: pterocarpan synthase [Glycyrrhiza echinata], encoded by PTS1
   enzyme: pterocarpan synthase [Glycine max], encoded by PTS1
- (2E,6E)-farnesyl diphosphate => (+)-β-barbatene + diphosphate (EC 4.2.3.-; RXN-8421)
   enzyme: (+)-β-barbatene synthase [Arabidopsis thaliana], encoded by AT5G44630 (At5g44630); located in cytosol
- GDP-4-dehydro-α-D-rhamnose + L-glutamate <=> GDP-4-dehydro-3,6-dideoxy-α-D-mannose + 2-oxoglutarate + ammonium (EC 4.2.1.168; RXN-17514)
   enzyme: GDP-4-dehydro-6-deoxy-alpha-D-mannose 3-dehydratase [Yersinia pseudotuberculosis], encoded by colD
- dTDP-4-dehydro-6-deoxy-α-D-glucopyranose <=> dTDP-3,4-didehydro-2,6-dideoxy-α-D-glucose + H2O (EC 4.2.1.159; RXN-16567)
   enzyme: dTDP-4-dehydro-6-deoxy-alpha-D-glucopyranose 2,3-dehydratase [Saccharopolyspora spinosa], encoded by spnO (A8926_6443)
   enzyme: dTDP-4-dehydro-6-deoxy-alpha-D-glucopyranose 2,3-dehydratase [Streptomyces antibioticus], encoded by oleV (Q9RR31)
   enzyme: dTDP-4-dehydro-6-deoxy-alpha-D-glucopyranose 2,3-dehydratase [Streptomyces argillaceus], encoded by mtmV (Q194Q2)
   enzyme: dTDP-4-dehydro-6-deoxy-alpha-D-glucopyranose 2,3-dehydratase [Saccharopolyspora erythraea], encoded by eryBVI (A4F7N4)
   enzyme: dTDP-4-dehydro-6-deoxy-alpha-D-glucopyranose 2,3-dehydratase [Micromonospora megalomicea], encoded by megBVI (Q9F841)
   enzyme: dTDP-4-dehydro-6-deoxy-alpha-D-glucopyranose 2,3-dehydratase [Amycolatopsis orientalis], encoded by evaA (O52793)
   enzyme: dTDP-4-dehydro-6-deoxy-alpha-D-glucopyranose 2,3-dehydratase [Streptomyces venezuelae], encoded by jadO (Q9AL96)
